Organism: Psychrobacter sp. (strain PRwf-1)

Sub-pathway: succinate from succinyl-CoA (ligase route)
Step 1 of 1: Succinate--CoA ligase [ADP-forming] subunit beta, gene sucC (PsycPRwf_0269), UniProt A5WC33, EC 6.2.1.5
  succinyl-CoA + ADP + phosphate => succinate + ATP + CoA [RHEA:17661]
  succinyl-CoA + GDP + phosphate => GTP + succinate + CoA [RHEA:22120]
  Cofactors: Mg(2+)
  Function: Succinyl-CoA synthetase functions in the citric acid cycle (TCA), coupling the hydrolysis of succinyl-CoA to the synthesis of either ATP or GTP and thus represents the only step of substrate-level phosphorylation in the TCA. The beta subunit provides nucleotide specificity of the enzyme and binds the substrate succinate, while the binding sites for coenzyme A and phosphate are found in the alpha subunit.
  Evidence for the pathway: by sequence model

Pathway: tricarboxylic acid cycle (carbohydrate metabolism) in Psychrobacter sp. (strain PRwf-1).
